# Indolmycin
KEGG compound C21444

Properties:
  Formula: C14H15N3O2
  Exact mass: 257.1164
  Mol weight: 257.2878

Reactions:
  S-Adenosyl-L-methionine + N-Demethylindolmycin <=> S-Adenosyl-L-homocysteine + Indolmycin (R11534, EC 2.1.1.328)

Cross-references:
  PubChem: 329728067
  PDB-CCD: 5BX[PDBj]
